(-)-DCA-L (cpd34889) in ModelSEED biochemistry

formula C20H20O6, charge 0, mass 356.374; SMILES COc1cc([C@@H]2Oc3c(OC)cc(/C=C/C=O)cc3[C@H]2CO)ccc1O; InChIKey GWCSSLSMGCFIFR-GWKPYITFSA-N

Synonyms: (-)-dehydrodiconiferyl aldehyde; (2E)-3-[(2R,3S)-2-(4-hydroxy-3-methoxyphenyl)-3-(hydroxymethyl)-7-methoxy-2,3-dihydrobenzofuran-5-yl] acrylaldehyde

MetaCyc CPD-17076

Formed in:
- NAD + (-)-DCA <=> NADH + H+ + (-)-DCA-L (rxn44113)
Consumed in:
- H2O + NAD + (-)-DCA-L => NADH + 2 H+ + (-)-DCA-C (rxn41197)